2,4,6-tribromophenol
Danio rerio, Comparative Toxicogenomics Database, MeSH C004554

2,4,6-tribromophenol affects the expression of mRNA:
- cyp17a1, cyp19a1a, cyp19a1b, hsd17b1, hsd3b1, vtg1 (PMID 19931292)

Interactions in context:
- 2,4,6-tribromophenol inhibits the reaction [Triiodothyronine binds to THRB protein] (PMID 29409039)
